Reaction: His-Lys-Lys (MNXM744741) [side 1] = His-Lys-Lys (MNXM744741) [side 2]
Mass and charge balanced. Transport between compartments.
Compounds:
- His-Lys-Lys (MNXM744741; chebi:164651), C18H33N7O4, charge 0, SMILES NCCCC[C@H](NC(=O)[C@H](CCCCN)NC(=O)[C@@H](N)CC1=CN=CN1)C(=O)O

The same reaction in each source database:
- BiGG: Histidyl-Lysyl-Lysine [model boundary] = Histidyl-Lysyl-Lysine [extracellular]

Names: Exchange of HisGlyLys

Source identifiers: BiGG EX_hisglylys_e
MetaNetX MNXR156830
